5H-benzo(4,5)cyclohepta(1,2-b)pyridin-5-one
Homo sapiens, Comparative Toxicogenomics Database, MeSH C561052

5H-benzo(4,5)cyclohepta(1,2-b)pyridin-5-one results in decreased activity of protein:
- FGFR1, FGFR2, FGFR3, FLT1, FLT3, FLT4, KDR, MERTK, MET, MST1R, NTRK1, NTRK2 (PMID 21608528)

5H-benzo(4,5)cyclohepta(1,2-b)pyridin-5-one results in decreased phosphorylation of protein:
- AKT1, MAPK1, MAPK3 (PMID 21608528)

Interactions in context:
- 5H-benzo(4,5)cyclohepta(1,2-b)pyridin-5-one results in decreased phosphorylation of and results in decreased activity of MET protein (PMID 21608528)

Effects on cell and tissue processes:
- 5H-benzo(4,5)cyclohepta(1,2-b)pyridin-5-one results in decreased cell population proliferation, in Stomach, Cell Line, Tumor (PMID 21608528)
